Pathway figure: Schematic depicting the ER stress response signaling pathway after SCI
Paper: Oligodendrocyte-specific deletion of Xbp1 exacerbates the ER stress response and restricts locomotor recovery after thoracic SCI. Sujata Saraswat Ohri, et al. Glia. ;69(2):424-435. PMC8931742, F1
Text mining of the figure suggests these Homo sapiens genes: ATF4, ATF6, XBP1

Caption: Traumatic SCI initiates a cascade of cytotoxic events including starvation, oxidative stress and ER stress. A number of protective mechanisms are initiated to maintain cellular homeostasis, that include the integrated stress response (ISR) and the unfolded protein response (UPR). The ERSR initiates PERK-, IRE1-, and ATF6-dependent responses. We define the ISR as encompassing all of the four kinases that phosphorylate eIF2α (PERK, GCN2, HRI and PKR) and the UPR containing its master regulators (IRE1 and ATF6).
